# Mtk1p/Pbp1p complex
Organism: Saccharomyces cerevisiae S288C
Source: CYC2008 curated catalogue

Subunits:
1. MKT1
2. PBP1

Method: Two-hybrid
References: PMID 15082763